Relations of Homo sapiens GSS in HumanCyc, through Pathway Commons
The pairs below are inferred automatically from reactions and complexes. Any citations are for those, not for the pair itself.

GSS catalyses a step that follows the step catalysed by AGXT [PMID 447639, 6783036, 7646467]; AGXT2 [PMID 447639, 7646467, 20018850]; ANPEP [PMID 447639, 7646467, 12675513]; DPEP1 [PMID 447639, 964683, 4074331, 6293969, 7646467]; DPEP2 [PMID 447639, 7646467, 12738806]; PIPOX [PMID 447639, 7646467, 10642506]; SHMT1 [PMID 447639, 627563, 3110140, 6795186, 7646467, 8505317 and 6 more]; SHMT2 [PMID 447639, 7646467, 8999870]; SLC36A1 [PMID 447639, 7646467, 11390972, 11959859, 12809675]; SLC38A5 [PMID 447639, 7646467, 12845534, 18195088]; SLC6A18 [PMID 447639, 7646467, 8896573, 10369661, 15121838, 16125675 and 1 more]; SLC6A5 [PMID 447639, 7646467, 8183239, 8896573, 9845349, 10369661 and 2 more]; SLC6A9 [PMID 447639, 7646467, 8183239, 8896573, 9845349, 10369661 and 1 more].
GSS catalyses a step that precedes the step catalysed by ALOX15 [PMID 7646467, 8376607]; CHAC1 [PMID 7646467, 10369661, 19109178, 25931127, 27913623]; CHAC2 [PMID 7646467, 10369661, 19109178, 25931127, 27913623]; GGT3P [PMID 7646467]; GLO1 [PMID 7646467, 7684374, 8449929, 9705294, 10369661]; GLRX [PMID 2394726, 7646467, 7851394, 10369661]; GPX1 [PMID 807573, 2501828, 3457020, 5549561, 6816802, 7646467 and 9 more]; GPX2 [PMID 807573, 2501828, 3457020, 6816802, 7646467, 8428933 and 10 more]; GPX3 [PMID 3619451, 3668526, 7646467]; GPX4 [PMID 2501828, 6816802, 7476373, 7646467, 8428933, 8605014 and 10 more]; GPX5 [PMID 7646467]; GPX6 [PMID 7646467]; GPX7 [PMID 7646467, 22157330]; GPX8 [PMID 7646467]; GSTA1 [PMID 6989049, 7646467, 8182750, 8203914, 8331657, 8431482 and 22 more]; GSTA2 [PMID 6989049, 7646467, 8182750, 8203914, 8331657, 8431482 and 22 more]; GSTA3 [PMID 7646467, 8182750, 8203914, 8331657, 8431482, 9551553 and 17 more]; GSTA4 [PMID 7646467, 8182750, 8203914, 8331657, 8431482, 9551553 and 17 more]; GSTA5 [PMID 7646467, 8182750, 8203914, 8331657, 8431482, 9551553 and 17 more]; GSTK1 [PMID 7646467]; GSTM1 [PMID 3395122, 6989049, 7646467, 8182750, 8203914, 8331657 and 23 more]; GSTM2 [PMID 7646467, 8182750, 8203914, 8331657, 8431482, 9551553 and 17 more]; GSTM3 [PMID 7646467, 8182750, 8203914, 8331657, 8431482, 9551553 and 17 more]; GSTM4 [PMID 7646467, 8182750, 8203914, 8331657, 8431482, 9551553 and 21 more]; GSTM5 [PMID 7646467, 8182750, 8203914, 8331657, 8431482, 9551553 and 17 more].
GSS catalyses a step that precedes the step catalysed by GSTO1 [PMID 7646467, 8182750, 8203914, 8331657, 8431482, 9551553 and 20 more]; GSTO2 [PMID 7646467, 8182750, 8203914, 8331657, 8431482, 9551553 and 19 more]; GSTP1 [PMID 807573, 3395122, 3457020, 7646467, 8182750, 8203914 and 25 more]; GSTT1 [PMID 3395122, 7646467, 8182750, 8203914, 8331657, 8431482 and 18 more]; GSTT2 [PMID 7646467, 8182750, 8203914, 8331657, 8431482, 9551553 and 17 more]; GSTZ1 [PMID 7646467, 8182750, 8203914, 8331657, 8431482, 9551553 and 18 more]; LTC4S [PMID 1454853, 7646467, 7937884, 8052639, 10369661, 18184802 and 5 more]; MGST1 [PMID 3372534, 7646467, 8703034, 8812420, 9278457, 10369661 and 1 more]; MGST2 [PMID 3372534, 7646467, 8703034, 8812420, 9278457, 10369661 and 1 more]; MGST3 [PMID 3372534, 7646467, 8703034, 8812420, 9278457, 10369661 and 1 more]; SQOR [PMID 7646467, 22852582].